A KEGG ortholog group

[Functional classification]
KEGG Orthology (KO) > Brite Hierarchies > Protein families: signaling and cellular processes > Prokaryotic defense system
Enzymes > 3. Hydrolases > 3.1  Acting on ester bonds > 3.1.21  Endodeoxyribonucleases producing 5'-phosphomonoesters > 3.1.21.3  type I site-specific deoxyribonuclease
Prokaryotic defense system > Restriction and modification system (R-M system) > Type I R-M system

Name of this ortholog: type I restriction enzyme, R subunit
KEGG ortholog K01153
Symbol: hsdR
EC: 3.1.21.3

[Genes in model organisms]
Escherichia coli K-12 MG1655: hsdR
Pseudomonas aeruginosa PAO1: PA2732
Synechocystis sp. PCC 6803: sll8049, slr6102

[Cross-references]
COG: COG0610
GO: 0009035

[References]
Murray NE. Type I restriction systems: sophisticated molecular machines (a legacy of Bertani and Weigle). Microbiol Mol Biol Rev 64:412-34 (2000) doi:10.1128/MMBR.64.2.412-434.2000
